Organism: Rattus norvegicus
Source: CORUM 5.0

Subunits:
- Dpp10
- Kcnd2
- Kcnip3

Complex: Kv4.2-KChIP3-Dpp10 channel complex